EC 2.3.1.57, diamine N-acetyltransferase (SABIO-RK enzyme)
Other names: acetyl-CoA:alkane-alpha,omega-diamine N-acetyltransferase; spermidine acetyltransferase; putrescine acetyltransferase; putrescine (diamine)-acetylating enzyme; diamine acetyltransferase; spermidine/spermine N1-acetyltransferase; spermidine N1-acetyltransferase; acetyl-coenzyme A-1,4-diaminobutane N-acetyltransferase; putrescine acetylase; putrescine N-acetyltransferase
Class: Transferases > Acyltransferases > Acyltransferases

Reactions measured:
- Acetyl-CoA + Putrescine <-> Coenzyme A + N1-Acetylputrescine
- Acetyl-CoA + Alkane-alpha,omega-diamine <-> Coenzyme A + N-Acetyldiamine
- Acetyl-CoA + Spermine <-> Coenzyme A + N1-Acetylspermine
- Acetyl-CoA + Spermidine <-> Coenzyme A + N1-Acetylspermidine